A KEGG ortholog group

Functional classification
* KEGG Orthology (KO) > Brite Hierarchies > Protein families: genetic information processing > Transcription factors
* Transcription factors > Prokaryotic type > Helix-turn-helix > DeoR family

This ortholog is DeoR family transcriptional regulator, aga operon transcriptional repressor.
KEGG ortholog K02081
Symbol: agaR

Genes in model organisms
* Escherichia coli K-12 MG1655: agaR

Cross-references
* COG: COG1349
